# CFII complex
Type: complex
Organism: Homo sapiens
Identifier: SIGNOR-C387
Members: PCF11, CLP1

Targets:
- CFII complex (complex) up-regulates the quantity of messenger RNA (small molecule) by cleavage. PMID 30139799